MNXR154441: 1-acylglycerol-3-phosphateO-acyl transferase1(C18:0,C18:0)

Reaction: Lysophosphatidic acid(plasmodium,C18:0) + octadecanoyl-CoA = Phosphatidic acid(plasmodium,C18:0,C18:0) + CoA
Not balanced or not checked.
Compounds:
- Lysophosphatidic acid(plasmodium,C18:0) (MNXM1092557; biggM:alpa_pf_18_0)
- octadecanoyl-CoA (MNXM1104352; chebi:57394), C39H66N7O17P3S, charge -4, SMILES CCCCCCCCCCCCCCCCCC(=O)SCCNC(=O)CCNC(=O)[C@H](O)C(C)(C)COP(=O)([O-])OP(=O)([O-])OC[C@H]1O[C@@H](N2C=NC3=C2N=CN=C3N)[C@H](O)[C@@H]1OP(=O)([O-])[O-]
- Phosphatidic acid(plasmodium,C18:0,C18:0) (MNXM1093600; biggM:pa_pf_18_0_18_0)
- CoA (MNXM727276; chebi:57287), C21H32N7O16P3S, charge -4, SMILES CC(C)(COP(=O)([O-])OP(=O)([O-])OC[C@H]1O[C@@H](N2C=NC3=C2N=CN=C3N)[C@H](O)[C@@H]1OP(=O)([O-])[O-])[C@@H](O)C(=O)NCCC(=O)NCCS

The same reaction in each source database:
- BiGG AGPAT1_18_0_18_3 (1-acylglycerol-3-phosphateO-acyl transferase1(C18:0,C18:0)): Coenzyme A + Phosphatidic acid(plasmodium,C18:0,C18:0) = Stearoyl-CoA (n-C18:0CoA) + Lysophosphatidic acid(plasmodium,C18:0)
